MNXR175044: xenobiotic-transporting ATPase

Reaction: bleomycin A2 [side 1] + H(+) [side 2] + ADP [side 2] + phosphate [side 2] = bleomycin A2 [side 2] + ATP [side 2] + H2O [side 2]
Mass and charge balanced. Transport between compartments.
Compounds:
- bleomycin A2 (MNXM1108223; chebi:3139), C55H84N17O21S3, charge 1, SMILES CC1=C(N)N=C([C@H](CC(N)=O)NC[C@H](N)C(N)=O)N=C1C(=O)N[C@H](C(=O)N[C@H](C)[C@@H](O)[C@H](C)C(=O)N[C@H](C(=O)NCCC1=NC(C2=NC(C(=O)NCCC[S+](C)C)=CS2)=CS1)[C@@H](C)O)[C@@H](O[C@@H]1O[C@@H](CO)[C@@H](O)[C@H](O)[C@@H]1O[C@H]1O[C@H](CO)[C@@H](O)[C@H](OC(N)=O)[C@@H]1O)C1=CNC=N1
- H(+) (MNXM1; mnx:PROTON), H, charge 1, SMILES [H+]
- ADP (MNXM40333; chebi:456216), C10H12N5O10P2, charge -3, SMILES NC1=NC=NC2=C1N=CN2[C@@H]1O[C@H](COP(=O)([O-])OP(=O)([O-])[O-])[C@@H](O)[C@H]1O
- phosphate (MNXM9; chebi:43474), HO4P, charge -2, SMILES [H]OP(=O)([O-])[O-]
- ATP (MNXM3; chebi:30616), C10H12N5O13P3, charge -4, SMILES NC1=NC=NC2=C1N=CN2[C@@H]1O[C@H](COP(=O)([O-])OP(=O)([O-])OP(=O)([O-])[O-])[C@@H](O)[C@H]1O
- H2O (WATER; mnx:WATER), H2O, charge 0, SMILES [H]O[H]
EC numbers: 3.6.3.44 (Transferred entry: 7.6.2.2)

The same reaction in each source database:
- ModelSEED rxn18741 (xenobiotic-transporting ATPase; 3.6.3.44-RXN.ce.metaexp.CPD-13136_CPD-13136; ATP phosphohydrolase (steroid-exporting); ATP phosphohydrolase (xenobiotic-exporting); MDR protein; P-glycoprotein; PDR protein; multidrug-resistance protein; pleiotropic-drug-resistance protein; steroid-transporting ATPase): H2O [inside] + ATP [inside] + Bleomycin A2 [inside] = ADP [inside] + Phosphate [inside] + H+ [inside] + Bleomycin A2 [outside]
